One lipid class (a kind of Isogloboside), from SwissLipids.
SMILES: O[C@H]1[C@H](O[C@H]([C@@H]([C@H]1O[C@]2(O[C@]([C@@H]([C@H](C2)O)NC(C)=O)([C@@H]([C@H](O)CO)O)[H])C([O-])=O)O)O[C@@H]3[C@H]([C@@H](O[C@@H]([C@@H]3O)CO)O[C@H]4[C@H]([C@H](O[C@H](O[C@H]5[C@H]([C@H](O[C@@H](O[C@@H]6[C@H](O[C@@H](OC[C@@H]([C@@H](*)O)NC(=O)*)[C@@H]([C@H]6O)O)CO)[C@@H]5O)CO)O)[C@@H]4O)CO)O)NC(C)=O)CO

This is Isogloboside NeuAcGal-iGb4Cer.